Lactate-induced MRP1 expression contributes to metabolism-based etoposide resistance in non-small cell lung cancer cells
Lactate-induced MRP1 expression contributes to metabolism-based etoposide resistance in non-small cell lung cancer cells. Qi Dong, et al. Cell Commun Signal. 2020;18:167. PMC7583203, GA

The chemotherapeutic drug etoposide induces metabolic reprogramming towards glycolysis in the NSCLC cells. The secreted lactic acid coordinates TGF-β1/Snail and TAZ/AP-1 pathway to activate the expression of MRP1/ABCC1 protein, thus contributing to chemoresistance in NSCLC.

Text mining of the figure suggests these Homo sapiens genes: SLC16A4, SLC16A3, TGFB1, TGFB2, TGFB3, HK2, KCNA5, KIF2A, KLK2, HOOK2, TGFBR1, TAFAZZIN, WWTR1, SNAI1, HIF1A, FOS, FOSB, JUN, JUNB, JUND, ABCC1
